RHEA:41924: (3R)-hydroxyoctadecanoyl-[ACP] = (2E)-octadecenoyl-[ACP] + H2O

Left side:
- (3R)-hydroxyoctadecanoyl-[ACP]: GENERIC:9654; reactive part O-(S-3R-hydroxyoctadecanoylpantetheine-4'-phosphoryl)-L-serine residue (CHEBI:78488)
Right side:
- (2E)-octadecenoyl-[ACP]: GENERIC:9655; reactive part O-(S-2E-octadecenoylpantetheine-4'-phosphoryl)-L-serine residue (CHEBI:78489)
- H2O [water]: CHEBI:15377; formula H2O, charge 0; SMILES O
Reaction SMILES (left to right): *N[C@@H](COP(=O)([O-])OCC(C)(C)[C@@H](O)C(=O)NCCC(=O)NCCSC(=O)C[C@H](O)CCCCCCCCCCCCCCC)C(*)=O>>*N[C@@H](COP(=O)([O-])OCC(C)(C)[C@@H](O)C(=O)NCCC(=O)NCCSC(=O)/C=C/CCCCCCCCCCCCCCC)C(*)=O.[H]O[H]
Status: approved, chemically balanced.
Gene Ontology function: GO:0019171 (3R)-hydroxyacyl-[acyl-carrier-protein] dehydratase activity
Cross-references: MetaCyc RXN-9634
Specific form of: a (3R)-hydroxyacyl-[ACP] = a (2E)-enoyl-[ACP] + H2O (RHEA:13097)

Enzymes curated in Swiss-Prot (5 proteins, 5 organisms):
- Homo sapiens (Human): FASN, Fatty acid synthase (P49327; physiological direction left-to-right; experimental; PMID:7567999, PMID:8962082)
- Bos taurus (Bovine): FASN, Fatty acid synthase (Q71SP7; physiological direction left-to-right; by similarity)
- Gallus gallus (Chicken): FASN, Fatty acid synthase (P12276; physiological direction left-to-right; by similarity)
- Mus musculus (Mouse): Fasn, Fatty acid synthase (P19096; physiological direction left-to-right; by similarity)
- Rattus norvegicus (Rat): Fasn, Fatty acid synthase (P12785; physiological direction left-to-right; by similarity)

Literature: PMID:7567999, PMID:8962082
